SBML model, repository sybila/biodivine-boolean-models: source.multivalued (part 2 of 3)

This logical model encompasses the core model (adapted from Chen et al., 2004), the morphogenesis checkpoint (MCP) module (adapted from Ciliberto et al., 2003), and a revised version of the network controlling mitotic exit (exit module, adapted from Queralt et al., 2006).
The coupling has been done as described in (Fauré et al., in preparation)
The resulting model preserve the dynamical properties of the original modules, while enabling the simulation of perturbations involving components that belong to several modules.
----------------------------------------
Cell viability rule in terms of sequence of events, as in the core model: firing of the origins of replication (ORI goes up), spindle alignment (SPN goes up), separase activation (or inhibition of the securin, Pds1 goes down), division (MITOSIS goes up to level 2) after the formation of a bud (BUD must have reached value 1, although it goes down afterwards before cell division), and origin relicensing (ORI goes down).
Cell cycle phases: G0/G1: low Clb5 and Clb2 activity (either =0 or sequestered by Sic1 / Cdc6) S/G2: high Clb5 activity (i.e. not sequestered by the CKI), low Clb2. M: high Clb2 activity prophase / metaphase: low Esp1 activity (high Pds1) anaphase / telophase: high Esp1 activity (low Pds1) (*) (*) In the exit module, overexpressed Esp1 (Esp1=2) can overcome Pds1 inhibition.

 2 or Cln3 = 1 and Bck2 >= 1 and Cln2 = 0 and Swi5 = 0 and Sic1 = 0 and Cdc6 = 0 and Clb5 <= 1 and Clb2 <= 1 or Cln3 = 1 and Bck2 >= 1 and Cln2 = 0 and Swi5 = 0 and Sic1 = 0 and Cdc6 = 0 and Clb5 <= 1 and Clb2 >= 2 and Net1 <= 2 and Cdc14 = 3 or Cln3 = 1 and Bck2 >= 1 and Cln2 = 0 and Swi5 = 0 and Sic1 = 0 and Cdc6 = 0 and Clb5 >= 2 and Net1 <= 2 and Cdc14 = 3 or Cln3 = 1 and Bck2 >= 1 and Cln2 = 0 and Swi5 = 0 and Sic1 = 0 and Cdc6 = 1 and Clb5 <= 1 and Clb2 <= 1 or Cln3 = 1 and Bck2 >= 1 and Cln2 = 0 and Swi5 = 0 and Sic1 = 0 and Cdc6 = 1 and Clb5 <= 1 and Clb2 >= 2 and Net1 = 0 and Cdc14 >= 1 or Cln3 = 1 and Bck2 >= 1 and Cln2 = 0 and Swi5 = 0 and Sic1 = 0 and Cdc6 = 1 and Clb5 <= 1 and Clb2 >= 2 and Net1 >= 1 and Net1 <= 2 and Cdc14 >= 2 or Cln3 = 1 and Bck2 >= 1 and Cln2 = 0 and Swi5 = 0 and Sic1 = 0 and Cdc6 = 1 and Clb5 >= 2 and Net1 <= 2 and Cdc14 = 3 or Cln3 = 1 and Bck2 >= 1 and Cln2 = 0 and Swi5 = 0 and Sic1 = 1 and Clb5 <= 1 and Clb2 <= 1 or Cln3 = 1 and Bck2 >= 1 and Cln2 = 0 and Swi5 = 0 and Sic1 = 1 and Clb5 <= 1 and Clb2 >= 2 and Net1 = 0 and Cdc14 >= 1 or Cln3 = 1 and Bck2 >= 1 and Cln2 = 0 and Swi5 = 0 and Sic1 = 1 and Clb5 <= 1 and Clb2 >= 2 and Net1 >= 1 and Net1 <= 2 and Cdc14 >= 2 or Cln3 = 1 and Bck2 >= 1 and Cln2 = 0 and Swi5 = 0 and Sic1 = 1 and Clb5 >= 2 and Net1 = 0 and Cdc14 >= 1 or Cln3 = 1 and Bck2 >= 1 and Cln2 = 0 and Swi5 = 0 and Sic1 = 1 and Clb5 >= 2 and Net1 >= 1 and Net1 <= 2 and Cdc14 >= 2 or Cln3 = 1 and Bck2 >= 1 and Cln2 = 0 and Swi5 = 1 and Sic1 = 0 and Cdc6 = 0 and Clb5 <= 1 and Clb2 <= 1 or Cln3 = 1 and Bck2 >= 1 and Cln2 = 0 and Swi5 = 1 and Sic1 = 0 and Cdc6 = 0 and Clb5 <= 1 and Clb2 = 2 and Net1 = 0 and Cdc14 >= 1 or Cln3 = 1 and Bck2 >= 1 and Cln2 = 0 and Swi5 = 1 and Sic1 = 0 and Cdc6 = 0 and Clb5 <= 1 and Clb2 = 2 and Net1 >= 1 and Net1 <= 2 and Cdc14 >= 2 or Cln3 = 1 and Bck2 >= 1 and Cln2 = 0 and Swi5 = 1 and Sic1 = 0 and Cdc6 = 0 and Clb5 <= 1 and Clb2 = 3 and Net1 <= 2 and Cdc14 = 3 or Cln3 = 1 and Bck2 >= 1 and Cln2 = 0 and Swi5 = 1 and Sic1 = 0 and Cdc6 = 0 and Clb5 >= 2 and Clb2 <= 2 and Net1 = 0 and Cdc14 >= 1 or Cln3 = 1 and Bck2 >= 1 and Cln2 = 0 and Swi5 = 1 and Sic1 = 0 and Cdc6 = 0 and Clb5 >= 2 and Clb2 <= 2 and Net1 >= 1 and Net1 <= 2 and Cdc14 >= 2 or Cln3 = 1 and Bck2 >= 1 and Cln2 = 0 and Swi5 = 1 and Sic1 = 0 and Cdc6 = 0 and Clb5 >= 2 and Clb2 = 3 and Net1 <= 2 and Cdc14 = 3 or Cln3 = 1 and Bck2 >= 1 and Cln2 = 0 and Swi5 = 1 and Sic1 = 0 and Cdc6 = 1 and Clb5 <= 1 or Cln3 = 1 and Bck2 >= 1 and Cln2 = 0 and Swi5 = 1 and Sic1 = 0 and Cdc6 = 1 and Clb5 >= 2 and Net1 = 0 and Cdc14 >= 1 or Cln3 = 1 and Bck2 >= 1 and Cln2 = 0 and Swi5 = 1 and Sic1 = 0 and Cdc6 = 1 and Clb5 >= 2 and Net1 >= 1 and Net1 <= 2 and Cdc14 >= 2 or Cln3 = 1 and Bck2 >= 1 and Cln2 = 0 and Swi5 = 1 and Sic1 = 1 and Clb5 <= 2 or Cln3 = 1 and Bck2 >= 1 and Cln2 = 0 and Swi5 = 1 and Sic1 = 1 and Clb5 = 3 and Clb2 <= 2 or Cln3 = 1 and Bck2 >= 1 and Cln2 = 0 and Swi5 = 1 and Sic1 = 1 and Clb5 = 3 and Clb2 = 3 and Net1 = 0 and Cdc14 >= 1 or Cln3 = 1 and Bck2 >= 1 and Cln2 = 0 and Swi5 = 1 and Sic1 = 1 and Clb5 = 3 and Clb2 = 3 and Net1 >= 1 and Net1 <= 2 and Cdc14 >= 2 or Cln3 = 1 and Bck2 >= 1 and Cln2 = 1 and Swi5 = 0 and Clb5 <= 1 and Net1 <= 2 and Cdc14 = 3 or Cln3 = 1 and Bck2 >= 1 and Cln2 = 1 and Swi5 = 0 and Clb5 >= 2 and Clb2 <= 1 and Net1 <= 2 and Cdc14 = 3 or Cln3 = 1 and Bck2 >= 1 and Cln2 = 1 and Swi5 = 1 and Sic1 = 0 and Cdc6 = 0 and Clb5 <= 1 and Clb2 <= 1 or Cln3 = 1 and Bck2 >= 1 and Cln2 = 1 and Swi5 = 1 and Sic1 = 0 and Cdc6 = 0 and Clb5 <= 1 and Clb2 = 2 and Net1 = 0 and Cdc14 >= 1 or Cln3 = 1 and Bck2 >= 1 and Cln2 = 1 and Swi5 = 1 and Sic1 = 0 and Cdc6 = 0 and Clb5 <= 1 and Clb2 = 2 and Net1 >= 1 and Net1 <= 2 and Cdc14 >= 2 or Cln3 = 1 and Bck2 >= 1 and Cln2 = 1 and Swi5 = 1 and Sic1 = 0 and Cdc6 = 0 and Clb5 <= 1 and Clb2 = 3 and Net1 <= 2 and Cdc14 = 3 or Cln3 = 1 and Bck2 >= 1 and Cln2 = 1 and Swi5 = 1 and Sic1 = 0 and Cdc6 = 0 and Clb5 >= 2 and Clb2 <= 1 and Net1 = 0 and Cdc14 >= 1 or Cln3 = 1 and Bck2 >= 1 and Cln2 = 1 and Swi5 = 1 and Sic1 = 0 and Cdc6 = 0 and Clb5 >= 2 and Clb2 <= 1 and Net1 >= 1 and Net1 <= 2 and Cdc14 >= 2 or Cln3 = 1 and Bck2 >= 1 and Cln2 = 1 and Swi5 = 1 and Sic1 = 0 and Cdc6 = 1 and Clb5 <= 1 and Clb2 <= 2 or Cln3 = 1 and Bck2 >= 1 and Cln2 = 1 and Swi5 = 1 and Sic1 = 0 and Cdc6 = 1 and Clb5 <= 1 and Clb2 = 3 and Net1 = 0 and Cdc14 >= 1 or Cln3 = 1 and Bck2 >= 1 and Cln2 = 1 and Swi5 = 1 and Sic1 = 0 and Cdc6 = 1 and Clb5 <= 1 and Clb2 = 3 and Net1 >= 1 and Net1 <= 2 and Cdc14 >= 2 or Cln3 = 1 and Bck2 >= 1 and Cln2 = 1 and Swi5 = 1 and Sic1 = 0 and Cdc6 = 1 and Clb5 >= 2 and Net1 = 0 and Cdc14 >= 1 or Cln3 = 1 and Bck2 >= 1 and Cln2 = 1 and Swi5 = 1 and Sic1 = 0 and Cdc6 = 1 and Clb5 >= 2 and Net1 >= 1 and Net1 <= 2 and Cdc14 >= 2 or Cln3 = 1 and Bck2 >= 1 and Cln2 = 1 and Swi5 = 1 and Sic1 = 1 and Clb5 <= 1 and Clb2 <= 2 or Cln3 = 1 and Bck2 >= 1 and Cln2 = 1 and Swi5 = 1 and Sic1 = 1 and Clb5 <= 1 and Clb2 = 3 and Net1 = 0 and Cdc14 >= 1 or Cln3 = 1 and Bck2 >= 1 and Cln2 = 1 and Swi5 = 1 and Sic1 = 1 and Clb5 <= 1 and Clb2 = 3 and Net1 >= 1 and Net1 <= 2 and Cdc14 >= 2 or Cln3 = 1 and Bck2 >= 1 and Cln2 = 1 and Swi5 = 1 and Sic1 = 1 and Clb5 = 2 and Clb2 <= 1 or Cln3 = 1 and Bck2 >= 1 and Cln2 = 1 and Swi5 = 1 and Sic1 = 1 and Clb5 = 2 and Clb2 >= 2 and Net1 = 0 and Cdc14 >= 1 or Cln3 = 1 and Bck2 >= 1 and Cln2 = 1 and Swi5 = 1 and Sic1 = 1 and Clb5 = 2 and Clb2 >= 2 and Net1 >= 1 and Net1 <= 2 and Cdc14 >= 2 or Cln3 = 1 and Bck2 >= 1 and Cln2 = 1 and Swi5 = 1 and Sic1 = 1 and Clb5 = 3 and Net1 = 0 and Cdc14 >= 1 or Cln3 = 1 and Bck2 >= 1 and Cln2 = 1 and Swi5 = 1 and Sic1 = 1 and Clb5 = 3 and Net1 >= 1 and Net1 <= 2 and Cdc14 >= 2; otherwise 0
   inputs: Cln3 (inhibits), Bck2 (inhibits), Cln2 (inhibits), Swi5 (activates), Sic1 (activates), Cdc6 (activates), Clb5 (inhibits), Clb2 (inhibits), Net1 (inhibits), Cdc14 (activates)
- Cdc6: level 1 if Cln3 = 0 and Bck2 = 0 and Cln2 = 0 and Swi5 = 0 and Sic1 = 0 and Cdc6 = 0 and Clb5 <= 1 and Clb2 <= 1 or Cln3 = 0 and Bck2 = 0 and Cln2 = 0 and Swi5 = 0 and Sic1 = 0 and Cdc6 = 0 and Clb5 <= 1 and Clb2 >= 2 and Net1 <= 2 and Cdc14 = 3 or Cln3 = 0 and Bck2 = 0 and Cln2 = 0 and Swi5 = 0 and Sic1 = 0 and Cdc6 = 0 and Clb5 >= 2 and Net1 <= 2 and Cdc14 = 3 or Cln3 = 0 and Bck2 = 0 and Cln2 = 0 and Swi5 = 0 and Sic1 = 0 and Cdc6 = 1 and Clb5 <= 1 or Cln3 = 0 and Bck2 = 0 and Cln2 = 0 and Swi5 = 0 and Sic1 = 0 and Cdc6 = 1 and Clb5 >= 2 and Net1 <= 2 and Cdc14 = 3 or Cln3 = 0 and Bck2 = 0 and Cln2 = 0 and Swi5 = 0 and Sic1 = 1 and Clb5 <= 1 or Cln3 = 0 and Bck2 = 0 and Cln2 = 0 and Swi5 = 0 and Sic1 = 1 and Clb5 >= 2 and Clb2 <= 1 or Cln3 = 0 and Bck2 = 0 and Cln2 = 0 and Swi5 = 0 and Sic1 = 1 and Clb5 >= 2 and Clb2 >= 2 and Net1 = 0 and Cdc14 >= 1 or Cln3 = 0 and Bck2 = 0 and Cln2 = 0 and Swi5 = 0 and Sic1 = 1 and Clb5 >= 2 and Clb2 >= 2 and Net1 >= 1 and Net1 <= 2 and Cdc14 >= 2 or Cln3 = 0 and Bck2 = 0 and Cln2 = 0 and Swi5 = 1 and Sic1 = 0 and Cdc6 = 0 and Clb5 <= 1 and Clb2 <= 2 or Cln3 = 0 and Bck2 = 0 and Cln2 = 0 and Swi5 = 1 and Sic1 = 0 and Cdc6 = 0 and Clb5 <= 1 and Clb2 = 3 and Net1 = 0 and Cdc14 >= 1 or Cln3 = 0 and Bck2 = 0 and Cln2 = 0 and Swi5 = 1 and Sic1 = 0 and Cdc6 = 0 and Clb5 <= 1 and Clb2 = 3 and Net1 >= 1 and Net1 <= 2 and Cdc14 >= 2 or Cln3 = 0 and Bck2 = 0 and Cln2 = 0 and Swi5 = 1 and Sic1 = 0 and Cdc6 = 0 and Clb5 >= 2 and Clb2 <= 2 or Cln3 = 0 and Bck2 = 0 and Cln2 = 0 and Swi5 = 1 and Sic1 = 0 and Cdc6 = 0 and Clb5 >= 2 and Clb2 = 3 and Net1 <= 2 and Cdc14 = 3 or Cln3 = 0 and Bck2 = 0 and Cln2 = 0 and Swi5 = 1 and Sic1 = 0 and Cdc6 = 1 and Clb5 <= 2 or Cln3 = 0 and Bck2 = 0 and Cln2 = 0 and Swi5 = 1 and Sic1 = 0 and Cdc6 = 1 and Clb5 = 3 and Clb2 <= 2 or Cln3 = 0 and Bck2 = 0 and Cln2 = 0 and Swi5 = 1 and Sic1 = 0 and Cdc6 = 1 and Clb5 = 3 and Clb2 = 3 and Net1 = 0 and Cdc14 >= 1 or Cln3 = 0 and Bck2 = 0 and Cln2 = 0 and Swi5 = 1 and Sic1 = 0 and Cdc6 = 1 and Clb5 = 3 and Clb2 = 3 and Net1 >= 1 and Net1 <= 2 and Cdc14 >= 2 or Cln3 = 0 and Bck2 = 0 and Cln2 = 0 and Swi5 = 1 and Sic1 = 1 and Clb5 <= 2 or Cln3 = 0 and Bck2 = 0 and Cln2 = 0 and Swi5 = 1 and Sic1 = 1 and Clb5 = 3 and Clb2 <= 2 or Cln3 = 0 and Bck2 = 0 and Cln2 = 0 and Swi5 = 1 and Sic1 = 1 and Clb5 = 3 and Clb2 = 3 and Net1 = 0 and Cdc14 >= 1 or Cln3 = 0 and Bck2 = 0 and Cln2 = 0 and Swi5 = 1 and Sic1 = 1 and Clb5 = 3 and Clb2 = 3 and Net1 >= 1 and Net1 <= 2 and Cdc14 >= 2 or Cln3 = 0 and Bck2 = 0 and Cln2 = 1 and Swi5 = 0 and Net1 <= 2 and Cdc14 = 3 or Cln3 = 0 and Bck2 = 0 and Cln2 = 1 and Swi5 = 1 and Sic1 = 0 and Cdc6 = 0 and Clb2 <= 2 or Cln3 = 0 and Bck2 = 0 and Cln2 = 1 and Swi5 = 1 and Sic1 = 0 and Cdc6 = 0 and Clb2 = 3 and Net1 <= 2 and Cdc14 = 3 or Cln3 = 0 and Bck2 = 0 and Cln2 = 1 and Swi5 = 1 and Sic1 = 0 and Cdc6 = 1 and Clb5 <= 2 or Cln3 = 0 and Bck2 = 0 and Cln2 = 1 and Swi5 = 1 and Sic1 = 0 and Cdc6 = 1 and Clb5 = 3 and Clb2 <= 2 or Cln3 = 0 and Bck2 = 0 and Cln2 = 1 and Swi5 = 1 and Sic1 = 0 and Cdc6 = 1 and Clb5 = 3 and Clb2 = 3 and Net1 = 0 and Cdc14 >= 1 or Cln3 = 0 and Bck2 = 0 and Cln2 = 1 and Swi5 = 1 and Sic1 = 0 and Cdc6 = 1 and Clb5 = 3 and Clb2 = 3 and Net1 >= 1 and Net1 <= 2 and Cdc14 >= 2 or Cln3 = 0 and Bck2 = 0 and Cln2 = 1 and Swi5 = 1 and Sic1 = 1 and Clb5 <= 2 or Cln3 = 0 and Bck2 = 0 and Cln2 = 1 and Swi5 = 1 and Sic1 = 1 and Clb5 = 3 and Clb2 <= 2 or Cln3 = 0 and Bck2 = 0 and Cln2 = 1 and Swi5 = 1 and Sic1 = 1 and Clb5 = 3 and Clb2 = 3 and Net1 = 0 and Cdc14 >= 1 or Cln3 = 0 and Bck2 = 0 and Cln2 = 1 and Swi5 = 1 and Sic1 = 1 and Clb5 = 3 and Clb2 = 3 and Net1 >= 1 and Net1 <= 2 and Cdc14 >= 2 or Cln3 = 0 and Bck2 = 1 and Cln2 = 0 and Swi5 = 0 and Sic1 = 0 and Cdc6 = 0 and Clb5 <= 1 and Clb2 <= 1 or Cln3 = 0 and Bck2 = 1 and Cln2 = 0 and Swi5 = 0 and Sic1 = 0 and Cdc6 = 0 and Clb5 <= 1 and Clb2 >= 2 and Net1 <= 2 and Cdc14 = 3 or Cln3 = 0 and Bck2 = 1 and Cln2 = 0 and Swi5 = 0 and Sic1 = 0 and Cdc6 = 0 and Clb5 >= 2 and Net1 <= 2 and Cdc14 = 3 or Cln3 = 0 and Bck2 = 1 and Cln2 = 0 and Swi5 = 0 and Sic1 = 0 and Cdc6 = 1 and Clb5 <= 1 or Cln3 = 0 and Bck2 = 1 and Cln2 = 0 and Swi5 = 0 and Sic1 = 0 and Cdc6 = 1 and Clb5 >= 2 and Net1 <= 2 and Cdc14 = 3 or Cln3 = 0 and Bck2 = 1 and Cln2 = 0 and Swi5 = 0 and Sic1 = 1 and Clb5 <= 1 or Cln3 = 0 and Bck2 = 1 and Cln2 = 0 and Swi5 = 0 and Sic1 = 1 and Clb5 = 2 and Clb2 <= 1 or Cln3 = 0 and Bck2 = 1 and Cln2 = 0 and Swi5 = 0 and Sic1 = 1 and Clb5 = 2 and Clb2 >= 2 and Net1 = 0 and Cdc14 >= 1 or Cln3 = 0 and Bck2 = 1 and Cln2 = 0 and Swi5 = 0 and Sic1 = 1 and Clb5 = 2 and Clb2 >= 2 and Net1 >= 1 and Net1 <= 2 and Cdc14 >= 2 or Cln3 = 0 and Bck2 = 1 and Cln2 = 0 and Swi5 = 0 and Sic1 = 1 and Clb5 = 3 and Net1 = 0 and Cdc14 >= 1 or Cln3 = 0 and Bck2 = 1 and Cln2 = 0 and Swi5 = 0 and Sic1 = 1 and Clb5 = 3 and Net1 >= 1 and Net1 <= 2 and Cdc14 >= 2 or Cln3 = 0 and Bck2 = 1 and Cln2 = 0 and Swi5 = 1 and Sic1 = 0 and Cdc6 = 0 and Clb5 <= 1 and Clb2 <= 2 or Cln3 = 0 and Bck2 = 1 and Cln2 = 0 and Swi5 = 1 and Sic1 = 0 and Cdc6 = 0 and Clb5 <= 1 and Clb2 = 3 and Net1 = 0 and Cdc14 >= 1 or Cln3 = 0 and Bck2 = 1 and Cln2 = 0 and Swi5 = 1 and Sic1 = 0 and Cdc6 = 0 and Clb5 <= 1 and Clb2 = 3 and Net1 >= 1 and Net1 <= 2 and Cdc14 >= 2 or Cln3 = 0 and Bck2 = 1 and Cln2 = 0 and Swi5 = 1 and Sic1 = 0 and Cdc6 = 0 and Clb5 >= 2 and Clb2 <= 2 or Cln3 = 0 and Bck2 = 1 and Cln2 = 0 and Swi5 = 1 and Sic1 = 0 and Cdc6 = 0 and Clb5 >= 2 and Clb2 = 3 and Net1 <= 2 and Cdc14 = 3 or Cln3 = 0 and Bck2 = 1 and Cln2 = 0 and Swi5 = 1 and Sic1 = 0 and Cdc6 = 1 and Clb5 <= 2 or Cln3 = 0 and Bck2 = 1 and Cln2 = 0 and Swi5 = 1 and Sic1 = 0 and Cdc6 = 1 and Clb5 = 3 and Clb2 <= 2 or Cln3 = 0 and Bck2 = 1 and Cln2 = 0 and Swi5 = 1 and Sic1 = 0 and Cdc6 = 1 and Clb5 = 3 and Clb2 = 3 and Net1 = 0 and Cdc14 >= 1 or Cln3 = 0 and Bck2 = 1 and Cln2 = 0 and Swi5 = 1 and Sic1 = 0 and Cdc6 = 1 and Clb5 = 3 and Clb2 = 3 and Net1 >= 1 and Net1 <= 2 and Cdc14 >= 2 or Cln3 = 0 and Bck2 = 1 and Cln2 = 0 and Swi5 = 1 and Sic1 = 1 and Clb5 <= 2 or Cln3 = 0 and Bck2 = 1 and Cln2 = 0 and Swi5 = 1 and Sic1 = 1 and Clb5 = 3 and Clb2 <= 2 or Cln3 = 0 and Bck2 = 1 and Cln2 = 0 and Swi5 = 1 and Sic1 = 1 and Clb5 = 3 and Clb2 = 3 and Net1 = 0 and Cdc14 >= 1 or Cln3 = 0 and Bck2 = 1 and Cln2 = 0 and Swi5 = 1 and Sic1 = 1 and Clb5 = 3 and Clb2 = 3 and Net1 >= 1 and Net1 <= 2 and Cdc14 >= 2 or Cln3 = 0 and Bck2 = 1 and Cln2 = 1 and Swi5 = 0 and Net1 <= 2 and Cdc14 = 3 or Cln3 = 0 and Bck2 = 1 and Cln2 = 1 and Swi5 = 1 and Sic1 = 0 and Cdc6 = 0 and Clb5 <= 1 and Clb2 <= 1 or Cln3 = 0 and Bck2 = 1 and Cln2 = 1 and Swi5 = 1 and Sic1 = 0 and Cdc6 = 0 and Clb5 <= 1 and Clb2 = 2 and Net1 = 0 and Cdc14 >= 1 or Cln3 = 0 and Bck2 = 1 and Cln2 = 1 and Swi5 = 1 and Sic1 = 0 and Cdc6 = 0 and Clb5 <= 1 and Clb2 = 2 and Net1 >= 1 and Net1 <= 2 and Cdc14 >= 2 or Cln3 = 0 and Bck2 = 1 and Cln2 = 1 and Swi5 = 1 and Sic1 = 0 and Cdc6 = 0 and Clb5 <= 1 and Clb2 = 3 and Net1 <= 2 and Cdc14 = 3 or Cln3 = 0 and Bck2 = 1 and Cln2 = 1 and Swi5 = 1 and Sic1 = 0 and Cdc6 = 0 and Clb5 >= 2 and Clb2 <= 2 and Net1 = 0 and Cdc14 >= 1 or Cln3 = 0 and Bck2 = 1 and Cln2 = 1 and Swi5 = 1 and Sic1 = 0 and Cdc6 = 0 and Clb5 >= 2 and Clb2 <= 2 and Net1 >= 1 and Net1 <= 2 and Cdc14 >= 2 or Cln3 = 0 and Bck2 = 1 and Cln2 = 1 and Swi5 = 1 and Sic1 = 0 and Cdc6 = 0 and Clb5 >= 2 and Clb2 = 3 and Net1 <= 2 and Cdc14 = 3 or Cln3 = 0 and Bck2 = 1 and Cln2 = 1 and Swi5 = 1 and Sic1 = 0 and Cdc6 = 1 and Clb5 <= 1 and Clb2 <= 2 or Cln3 = 0 and Bck2 = 1 and Cln2 = 1 and Swi5 = 1 and Sic1 = 0 and Cdc6 = 1 and Clb5 <= 1 and Clb2 = 3 and Net1 = 0 and Cdc14 >= 1 or Cln3 = 0 and Bck2 = 1 and Cln2 = 1 and Swi5 = 1 and Sic1 = 0 and Cdc6 = 1 and Clb5 <= 1 and Clb2 = 3 and Net1 >= 1 and Net1 <= 2 and Cdc14 >= 2 or Cln3 = 0 and Bck2 = 1 and Cln2 = 1 and Swi5 = 1 and Sic1 = 0 and Cdc6 = 1 and Clb5 >= 2 and Net1 = 0 and Cdc14 >= 1 or Cln3 = 0 and Bck2 = 1 and Cln2 = 1 and Swi5 = 1 and Sic1 = 0 and Cdc6 = 1 and Clb5 >= 2 and Net1 >= 1 and Net1 <= 2 and Cdc14 >= 2 or Cln3 = 0 and Bck2 = 1 and Cln2 = 1 and Swi5 = 1 and Sic1 = 1 and Clb5 <= 1 and Clb2 <= 2 or Cln3 = 0 and Bck2 = 1 and Cln2 = 1 and Swi5 = 1 and Sic1 = 1 and Clb5 <= 1 and Clb2 = 3 and Net1 = 0 and Cdc14 >= 1 or Cln3 = 0 and Bck2 = 1 and Cln2 = 1 and Swi5 = 1 and Sic1 = 1 and Clb5 <= 1 and Clb2 = 3 and Net1 >= 1 and Net1 <= 2 and Cdc14 >= 2 or Cln3 = 0 and Bck2 = 1 and Cln2 = 1 and Swi5 = 1 and Sic1 = 1 and Clb5 = 2 and Clb2 <= 1 or Cln3 = 0 and Bck2 = 1 and Cln2 = 1 and Swi5 = 1 and Sic1 = 1 and Clb5 = 2 and Clb2 >= 2 and Net1 = 0 and Cdc14 >= 1 or Cln3 = 0 and Bck2 = 1 and Cln2 = 1 and Swi5 = 1 and Sic1 = 1 and Clb5 = 2 and Clb2 >= 2 and Net1 >= 1 and Net1 <= 2 and Cdc14 >= 2 or Cln3 = 0 and Bck2 = 1 and Cln2 = 1 and Swi5 = 1 and Sic1 = 1 and Clb5 = 3 and Net1 = 0 and Cdc14 >= 1 or Cln3 = 0 and Bck2 = 1 and Cln2 = 1 and Swi5 = 1 and Sic1 = 1 and Clb5 = 3 and Net1 >= 1 and Net1 <= 2 and Cdc14 >= 2 or Cln3 = 0 and Bck2 = 2 and Cln2 = 0 and Swi5 = 0 and Sic1 = 0 and Cdc6 = 0 and Clb5 <= 1 and Clb2 <= 1 or Cln3 = 0 and Bck2 = 2 and Cln2 = 0 and Swi5 = 0 and Sic1 = 0 and Cdc6 = 0 and Clb5 <= 1 and Clb2 >= 2 and Net1 <= 2 and Cdc14 = 3 or Cln3 = 0 and Bck2 = 2 and Cln2 = 0 and Swi5 = 0 and Sic1 = 0 and Cdc6 = 0 and Clb5 >= 2 and Net1 <= 2 and Cdc14 = 3 or Cln3 = 0 and Bck2 = 2 and Cln2 = 0 and Swi5 = 0 and Sic1 = 0 and Cdc6 = 1 and Clb5 <= 1 and Clb2 <= 1 or Cln3 = 0 and Bck2 = 2 and Cln2 = 0 and Swi5 = 0 and Sic1 = 0 and Cdc6 = 1 and Clb5 <= 1 and Clb2 >= 2 and Net1 = 0 and Cdc14 >= 1 or Cln3 = 0 and Bck2 = 2 and Cln2 = 0 and Swi5 = 0 and Sic1 = 0 and Cdc6 = 1 and Clb5 <= 1 and Clb2 >= 2 and Net1 >= 1 and Net1 <= 2 and Cdc14 >= 2 or Cln3 = 0 and Bck2 = 2 and Cln2 = 0 and Swi5 = 0 and Sic1 = 0 and Cdc6 = 1 and Clb5 >= 2 and Net1 <= 2 and Cdc14 = 3 or Cln3 = 0 and Bck2 = 2 and Cln2 = 0 and Swi5 = 0 and Sic1 = 1 and Clb5 <= 1 and Clb2 <= 1 or Cln3 = 0 and Bck2 = 2 and Cln2 = 0 and Swi5 = 0 and Sic1 = 1 and Clb5 <= 1 and Clb2 >= 2 and Net1 = 0 and Cdc14 >= 1 or Cln3 = 0 and Bck2 = 2 and Cln2 = 0 and Swi5 = 0 and Sic1 = 1 and Clb5 <= 1 and Clb2 >= 2 and Net1 >= 1 and Net1 <= 2 and Cdc14 >= 2 or Cln3 = 0 and Bck2 = 2 and Cln2 = 0 and Swi5 = 0 and Sic1 = 1 and Clb5 >= 2 and Net1 = 0 and Cdc14 >= 1 or Cln3 = 0 and Bck2 = 2 and Cln2 = 0 and Swi5 = 0 and Sic1 = 1 and Clb5 >= 2 and Net1 >= 1 and Net1 <= 2 and Cdc14 >= 2 or Cln3 = 0 and Bck2 = 2 and Cln2 = 0 and Swi5 = 1 and Sic1 = 0 and Cdc6 = 0 and Clb5 <= 1 and Clb2 <= 2 or Cln3 = 0 and Bck2 = 2 and Cln2 = 0 and Swi5 = 1 and Sic1 = 0 and Cdc6 = 0 and Clb5 <= 1 and Clb2 = 3 and Net1 = 0 and Cdc14 >= 1 or Cln3 = 0 and Bck2 = 2 and Cln2 = 0 and Swi5 = 1 and Sic1 = 0 and Cdc6 = 0 and Clb5 <= 1 and Clb2 = 3 and Net1 >= 1 and Net1 <= 2 and Cdc14 >= 2 or Cln3 = 0 and Bck2 = 2 and Cln2 = 0 and Swi5 = 1 and Sic1 = 0 and Cdc6 = 0 and Clb5 >= 2 and Clb2 <= 2 or Cln3 = 0 and Bck2 = 2 and Cln2 = 0 and Swi5 = 1 and Sic1 = 0 and Cdc6 = 0 and Clb5 >= 2 and Clb2 = 3 and Net1 <= 2 and Cdc14 = 3 or Cln3 = 0 and Bck2 = 2 and Cln2 = 0 and Swi5 = 1 and Sic1 = 0 and Cdc6 = 1 and Clb5 <= 2 or Cln3 = 0 and Bck2 = 2 and Cln2 = 0 and Swi5 = 1 and Sic1 = 0 and Cdc6 = 1 and Clb5 = 3 and Clb2 <= 2 or Cln3 = 0 and Bck2 = 2 and Cln2 = 0 and Swi5 = 1 and Sic1 = 0 and Cdc6 = 1 and Clb5 = 3 and Clb2 = 3 and Net1 = 0 and Cdc14 >= 1 or Cln3 = 0 and Bck2 = 2 and Cln2 = 0 and Swi5 = 1 and Sic1 = 0 and Cdc6 = 1 and Clb5 = 3 and Clb2 = 3 and Net1 >= 1 and Net1 <= 2 and Cdc14 >= 2 or Cln3 = 0 and Bck2 = 2 and Cln2 = 0 and Swi5 = 1 and Sic1 = 1 and Clb5 <= 2 or Cln3 = 0 and Bck2 = 2 and Cln2 = 0 and Swi5 = 1 and Sic1 = 1 and Clb5 = 3 and Clb2 <= 2 or Cln3 = 0 and Bck2 = 2 and Cln2 = 0 and Swi5 = 1 and Sic1 = 1 and Clb5 = 3 and Clb2 = 3 and Net1 = 0 and Cdc14 >= 1 or Cln3 = 0 and Bck2 = 2 and Cln2 = 0 and Swi5 = 1 and Sic1 = 1 and Clb5 = 3 and Clb2 = 3 and Net1 >= 1 and Net1 <= 2 and Cdc14 >= 2 or Cln3 = 0 and Bck2 = 2 and Cln2 = 1 and Swi5 = 0 and Net1 <= 2 and Cdc14 = 3 or Cln3 = 0 and Bck2 = 2 and Cln2 = 1 and Swi5 = 1 and Sic1 = 0 and Cdc6 = 0 and Clb5 <= 1 and Clb2 <= 1 or Cln3 = 0 and Bck2 = 2 and Cln2 = 1 and Swi5 = 1 and Sic1 = 0 and Cdc6 = 0 and Clb5 <= 1 and Clb2 = 2 and Net1 = 0 and Cdc14 >= 1 or Cln3 = 0 and Bck2 = 2 and Cln2 = 1 and Swi5 = 1 and Sic1 = 0 and Cdc6 = 0 and Clb5 <= 1 and Clb2 = 2 and Net1 >= 1 and Net1 <= 2 and Cdc14 >= 2 or Cln3 = 0 and Bck2 = 2 and Cln2 = 1 and Swi5 = 1 and Sic1 = 0 and Cdc6 = 0 and Clb5 <= 1 and Clb2 = 3 and Net1 <= 2 and Cdc14 = 3 or Cln3 = 0 and Bck2 = 2 and Cln2 = 1 and Swi5 = 1 and Sic1 = 0 and Cdc6 = 0 and Clb5 >= 2 and Clb2 <= 2 and Net1 = 0 and Cdc14 >= 1 or Cln3 = 0 and Bck2 = 2 and Cln2 = 1 and Swi5 = 1 and Sic1 = 0 and Cdc6 = 0 and Clb5 >= 2 and Clb2 <= 2 and Net1 >= 1 and Net1 <= 2 and Cdc14 >= 2 or Cln3 = 0 and Bck2 = 2 and Cln2 = 1 and Swi5 = 1 and Sic1 = 0 and Cdc6 = 0 and Clb5 >= 2 and Clb2 = 3 and Net1 <= 2 and Cdc14 = 3 or Cln3 = 0 and Bck2 = 2 and Cln2 = 1 and Swi5 = 1 and Sic1 = 0 and Cdc6 = 1 and Clb5 <= 1 and Clb2 <= 2 or Cln3 = 0 and Bck2 = 2 and Cln2 = 1 and Swi5 = 1 and Sic1 = 0 and Cdc6 = 1 and Clb5 <= 1 and Clb2 = 3 and Net1 = 0 and Cdc14 >= 1 or Cln3 = 0 and Bck2 = 2 and Cln2 = 1 and Swi5 = 1 and Sic1 = 0 and Cdc6 = 1 and Clb5 <= 1 and Clb2 = 3 and Net1 >= 1 and Net1 <= 2 and Cdc14 >= 2 or Cln3 = 0 and Bck2 = 2 and Cln2 = 1 and Swi5 = 1 and Sic1 = 0 and Cdc6 = 1 and Clb5 >= 2 and Net1 = 0 and Cdc14 >= 1 or Cln3 = 0 and Bck2 = 2 and Cln2 = 1 and Swi5 = 1 and Sic1 = 0 and Cdc6 = 1 and Clb5 >= 2 and Net1 >= 1 and Net1 <= 2 and Cdc14 >= 2 or Cln3 = 0 and Bck2 = 2 and Cln2 = 1 and Swi5 = 1 and Sic1 = 1 and Clb5 <= 1 and Clb2 <= 2 or Cln3 = 0 and Bck2 = 2 and Cln2 = 1 and Swi5 = 1 and Sic1 = 1 and Clb5 <= 1 and Clb2 = 3 and Net1 = 0 and Cdc14 >= 1 or Cln3 = 0 and Bck2 = 2 and Cln2 = 1 and Swi5 = 1 and Sic1 = 1 and Clb5 <= 1 and Clb2 = 3 and Net1 >= 1 and Net1 <= 2 and Cdc14 >= 2 or Cln3 = 0 and Bck2 = 2 and Cln2 = 1 and Swi5 = 1 and Sic1 = 1 and Clb5 = 2 and Clb2 <= 1 or Cln3 = 0 and Bck2 = 2 and Cln2 = 1 and Swi5 = 1 and Sic1 = 1 and Clb5 = 2 and Clb2 >= 2 and Net1 = 0 and Cdc14 >= 1 or Cln3 = 0 and Bck2 = 2 and Cln2 = 1 and Swi5 = 1 and Sic1 = 1 and Clb5 = 2 and Clb2 >= 2 and Net1 >= 1 and Net1 <= 2 and Cdc14 >= 2 or Cln3 = 0 and Bck2 = 2 and Cln2 = 1 and Swi5 = 1 and Sic1 = 1 and Clb5 = 3 and Net1 = 0 and Cdc14 >= 1 or Cln3 = 0 and Bck2 = 2 and Cln2 = 1 and Swi5 = 1 and Sic1 = 1 and Clb5 = 3 and Net1 >= 1 and Net1 <= 2 and Cdc14 >= 2 or Cln3 = 1 and Bck2 = 0 and Cln2 = 0 and Swi5 = 0 and Sic1 = 0 and Cdc6 = 0 and Clb5 <= 1 and Clb2 <= 1 or Cln3 = 1 and Bck2 = 0 and Cln2 = 0 and Swi5 = 0 and Sic1 = 0 and Cdc6 = 0 and Clb5 <= 1 and Clb2 >= 2 and Net1 <= 2 and Cdc14 = 3 or Cln3 = 1 and Bck2 = 0 and Cln2 = 0 and Swi5 = 0 and Sic1 = 0 and Cdc6 = 0 and Clb5 >= 2 and Net1 <= 2 and Cdc14 = 3 or Cln3 = 1 and Bck2 = 0 and Cln2 = 0 and Swi5 = 0 and Sic1 = 0 and Cdc6 = 1 and Clb5 <= 1 and Clb2 <= 1 or Cln3 = 1 and Bck2 = 0 and Cln2 = 0 and Swi5 = 0 and Sic1 = 0 and Cdc6 = 1 and Clb5 <= 1 and Clb2 >= 2 and Net1 = 0 and Cdc14 >= 1 or Cln3 = 1 and Bck2 = 0 and Cln2 = 0 and Swi5 = 0 and Sic1 = 0 and Cdc6 = 1 and Clb5 <= 1 and Clb2 >= 2 and Net1 >= 1 and Net1 <= 2 and Cdc14 >= 2 or Cln3 = 1 and Bck2 = 0 and Cln2 = 0 and Swi5 = 0 and Sic1 = 0 and Cdc6 = 1 and Clb5 >= 2 and Net1 <= 2 and Cdc14 = 3 or Cln3 = 1 and Bck2 = 0 and Cln2 = 0 and Swi5 = 0 and Sic1 = 1 and Clb5 <= 1 and Clb2 <= 1 or Cln3 = 1 and Bck2 = 0 and Cln2 = 0 and Swi5 = 0 and Sic1 = 1 and Clb5 <= 1 and Clb2 >= 2 and Net1 = 0 and Cdc14 >= 1 or Cln3 = 1 and Bck2 = 0 and Cln2 = 0 and Swi5 = 0 and Sic1 = 1 and Clb5 <= 1 and Clb2 >= 2 and Net1 >= 1 and Net1 <= 2 and Cdc14 >= 2 or Cln3 = 1 and Bck2 = 0 and Cln2 = 0 and Swi5 = 0 and Sic1 = 1 and Clb5 >= 2 and Net1 = 0 and Cdc14 >= 1 or Cln3 = 1 and Bck2 = 0 and Cln2 = 0 and Swi5 = 0 and Sic1 = 1 and Clb5 >= 2 and Net1 >= 1 and Net1 <= 2 and Cdc14 >= 2 or Cln3 = 1 and Bck2 = 0 and Cln2 = 0 and Swi5 = 1 and Sic1 = 0 and Cdc6 = 0 and Clb5 <= 1 and Clb2 <= 2 or Cln3 = 1 and Bck2 = 0 and Cln2 = 0 and Swi5 = 1 and Sic1 = 0 and Cdc6 = 0 and Clb5 <= 1 and Clb2 = 3 and Net1 = 0 and Cdc14 >= 1 or Cln3 = 1 and Bck2 = 0 and Cln2 = 0 and Swi5 = 1 and Sic1 = 0 and Cdc6 = 0 and Clb5 <= 1 and Clb2 = 3 and Net1 >= 1 and Net1 <= 2 and Cdc14 >= 2 or Cln3 = 1 and Bck2 = 0 and Cln2 = 0 and Swi5 = 1 and Sic1 = 0 and Cdc6 = 0 and Clb5 >= 2 and Clb2 <= 2 or Cln3 = 1 and Bck2 = 0 and Cln2 = 0 and Swi5 = 1 and Sic1 = 0 and Cdc6 = 0 and Clb5 >= 2 and Clb2 = 3 and Net1 <= 2 and Cdc14 = 3 or Cln3 = 1 and Bck2 = 0 and Cln2 = 0 and Swi5 = 1 and Sic1 = 0 and Cdc6 = 1 and Clb5 <= 2 or Cln3 = 1 and Bck2 = 0 and Cln2 = 0 and Swi5 = 1 and Sic1 = 0 and Cdc6 = 1 and Clb5 = 3 and Clb2 <= 2 or Cln3 = 1 and Bck2 = 0 and Cln2 = 0 and Swi5 = 1 and Sic1 = 0 and Cdc6 = 1 and Clb5 = 3 and Clb2 = 3 and Net1 = 0 and Cdc14 >= 1 or Cln3 = 1 and Bck2 = 0 and Cln2 = 0 and Swi5 = 1 and Sic1 = 0 and Cdc6 = 1 and Clb5 = 3 and Clb2 = 3 and Net1 >= 1 and Net1 <= 2 and Cdc14 >= 2 or Cln3 = 1 and Bck2 = 0 and Cln2 = 0 and Swi5 = 1 and Sic1 = 1 and Clb5 <= 2 or Cln3 = 1 and Bck2 = 0 and Cln2 = 0 and Swi5 = 1 and Sic1 = 1 and Clb5 = 3 and Clb2 <= 2 or Cln3 = 1 and Bck2 = 0 and Cln2 = 0 and Swi5 = 1 and Sic1 = 1 and Clb5 = 3 and Clb2 = 3 and Net1 = 0 and Cdc14 >= 1 or Cln3 = 1 and Bck2 = 0 and Cln2 = 0 and Swi5 = 1 and Sic1 = 1 and Clb5 = 3 and Clb2 = 3 and Net1 >= 1 and Net1 <= 2 and Cdc14 >= 2 or Cln3 = 1 and Bck2 = 0 and Cln2 = 1 and Swi5 = 0 and Net1 <= 2 and Cdc14 = 3 or Cln3 = 1 and Bck2 = 0 and Cln2 = 1 and Swi5 = 1 and Sic1 = 0 and Cdc6 = 0 and Clb5 <= 1 and Clb2 <= 1 or Cln3 = 1 and Bck2 = 0 and Cln2 = 1 and Swi5 = 1 and Sic1 = 0 and Cdc6 = 0 and Clb5 <= 1 and Clb2 = 2 and Net1 = 0 and Cdc14 >= 1 or Cln3 = 1 and Bck2 = 0 and Cln2 = 1 and Swi5 = 1 and Sic1 = 0 and Cdc6 = 0 and Clb5 <= 1 and Clb2 = 2 and Net1 >= 1 and Net1 <= 2 and Cdc14 >= 2 or Cln3 = 1 and Bck2 = 0 and Cln2 = 1 and Swi5 = 1 and Sic1 = 0 and Cdc6 = 0 and Clb5 <= 1 and Clb2 = 3 and Net1 <= 2 and Cdc14 = 3 or Cln3 = 1 and Bck2 = 0 and Cln2 = 1 and Swi5 = 1 and Sic1 = 0 and Cdc6 = 0 and Clb5 >= 2 and Clb2 <= 2 and Net1 = 0 and Cdc14 >= 1 or Cln3 = 1 and Bck2 = 0 and Cln2 = 1 and Swi5 = 1 and Sic1 = 0 and Cdc6 = 0 and Clb5 >= 2 and Clb2 <= 2 and Net1 >= 1 and Net1 <= 2 and Cdc14 >= 2 or Cln3 = 1 and Bck2 = 0 and Cln2 = 1 and Swi5 = 1 and Sic1 = 0 and Cdc6 = 0 and Clb5 >= 2 and Clb2 = 3 and Net1 <= 2 and Cdc14 = 3 or Cln3 = 1 and Bck2 = 0 and Cln2 = 1 and Swi5 = 1 and Sic1 = 0 and Cdc6 = 1 and Clb5 <= 1 and Clb2 <= 2 or Cln3 = 1 and Bck2 = 0 and Cln2 = 1 and Swi5 = 1 and Sic1 = 0 and Cdc6 = 1 and Clb5 <= 1 and Clb2 = 3 and Net1 = 0 and Cdc14 >= 1 or Cln3 = 1 and Bck2 = 0 and Cln2 = 1 and Swi5 = 1 and Sic1 = 0 and Cdc6 = 1 and Clb5 <= 1 and Clb2 = 3 and Net1 >= 1 and Net1 <= 2 and Cdc14 >= 2 or Cln3 = 1 and Bck2 = 0 and Cln2 = 1 and Swi5 = 1 and Sic1 = 0 and Cdc6 = 1 and Clb5 >= 2 and Net1 = 0 and Cdc14 >= 1 or Cln3 = 1 and Bck2 = 0 and Cln2 = 1 and Swi5 = 1 and Sic1 = 0 and Cdc6 = 1 and Clb5 >= 2 and Net1 >= 1 and Net1 <= 2 and Cdc14 >= 2 or Cln3 = 1 and Bck2 = 0 and Cln2 = 1 and Swi5 = 1 and Sic1 = 1 and Clb5 <= 1 and Clb2 <= 2 or Cln3 = 1 and Bck2 = 0 and Cln2 = 1 and Swi5 = 1 and Sic1 = 1 and Clb5 <= 1 and Clb2 = 3 and Net1 = 0 and Cdc14 >= 1 or Cln3 = 1 and Bck2 = 0 and Cln2 = 1 and Swi5 = 1 and Sic1 = 1 and Clb5 <= 1 and Clb2 = 3 and Net1 >= 1 and Net1 <= 2 and Cdc14 >= 2 or Cln3 = 1 and Bck2 = 0 and Cln2 = 1 and Swi5 = 1 and Sic1 = 1 and Clb5 = 2 and Clb2 <= 1 or Cln3 = 1 and Bck2 = 0 and Cln2 = 1 and Swi5 = 1 and Sic1 = 1 and Clb5 = 2 and Clb2 >= 2 and Net1 = 0 and Cdc14 >= 1 or Cln3 = 1 and Bck2 = 0 and Cln2 = 1 and Swi5 = 1 and Sic1 = 1 and Clb5 = 2 and Clb2 >= 2 and Net1 >= 1 and Net1 <= 2 and Cdc14 >= 2 or Cln3 = 1 and Bck2 = 0 and Cln2 = 1 and Swi5 = 1 and Sic1 = 1 and Clb5 = 3 and Net1 = 0 and Cdc14 >= 1 or Cln3 = 1 and Bck2 = 0 and Cln2 = 1 and Swi5 = 1 and Sic1 = 1 and Clb5 = 3 and Net1 >= 1 and Net1 <= 2 and Cdc14 >=